# probable acetylpolyamine aminohydrolase (PA3774)

Organism: Pseudomonas aeruginosa PAO1
Location: Cytoplasmic
Specific function: hydrolase activity

## Gene Ontology
Function: hydrolase activity